Starch and sucrose metabolism in an unnamed organism
Subsystem of hp26695 (BioModels MODEL2404260001), a genome-scale metabolic model of an unnamed organism. It holds 1 reaction and 1 gene.
The model assigns no subsystems; reactions are grouped by the KEGG pathway of their KEGG reaction, so a group may be only a fragment of its pathway.

1. UTP-glucose-1-phosphate uridylyltransferase (irreversible), EC 2.7.7.9
   D-Glucose 1-phosphate + UTP C9H11N2O15P3 <-> Diphosphate + UDPglucose  (cytosol)
   Genes: HP0646